ywqCD
Bacillus subtilis 168, DBTBS 4.1

Genes
Genes Synonyms Direction Genome position Function COG ID
ywqC
- 3732525..3733271 COG3944M
ywqD
- 3730849..3731562

 

Operon evidence: Genome analysis
Reference:

Promoters

Binding factor Regulation Location Absolute position Binding seq.(cis-element) Experimental evidence
Spo0A ND ND ND ND Molle V, et al. (2003): GS CH

Terminator

Terminator sequence Absolute position Position from stop codon Free energy [kcal/mol] Downstream of
TTTCATGCAAAAATAAATAACGTGCATCGTGCCCGTTATTTATTTTTGCGAAA
                 >>>>>>>>>   <<<<<<<<<
3731800..3731820
705..725
-8.7
ywqC
